Nucleotide-binding oligomerization domain-containing protein 2 (gene NOD2, UniProt Q8K3Z0, HMDBP13953); also called Caspase recruitment domain-containing protein 15

Organism: Mus musculus
Specific function: Involved in gastrointestinal immunity. Upon stimulation by muramyl dipeptide (MDP), a fragment of bacterial peptidoglycan, binds the proximal adapter receptor-interacting RIPK2, which recruits ubiquitin ligases as XIAP, BIRC2, BIRC3, INAVA and the LUBAC complex, triggering activation of MAP kinases and activation of NF-kappa-B signaling. This in turn leads to the transcriptional activation of hundreds of genes involved in immune response (PubMed:22607974). Required for MDP-induced NLRP1-dependent CASP1 activation and IL1B release in macrophages (PubMed:18511561). Component of an autophagy-mediated antibacterial pathway together with ATG16L1. Plays also a role in sensing single-stranded RNA (ssRNA) from viruses. Interacts with mitochondrial antiviral signaling/MAVS, leading to activation of interferon regulatory factor-3/IRF3 and expression of type I interferon.
Domains: CARD (PF00619), NACHT (PF05729), LRR_6 (PF13516), NLRC4_HD2 (PF17776), NOD2_WH (PF17779)

Gene Ontology:
Biological process: response to nutrient; innate immune response; regulation of inflammatory response; positive regulation of cell proliferation; intracellular signal transduction; response to lipopolysaccharide; inflammatory response; cellular response to lipopolysaccharide; negative regulation of NF-kappaB transcription factor activity; signal transduction; positive regulation of I-kappaB kinase/NF-kappaB cascade; positive regulation of oxidoreductase activity; positive regulation of NF-kappaB transcription factor activity; positive regulation of ERK1 and ERK2 cascade; positive regulation of transcription from RNA polymerase II promoter; positive regulation of epithelial cell proliferation; response to exogenous dsRNA; positive regulation of JNK cascade; positive regulation of Notch signaling pathway; negative regulation of inflammatory response to antigenic stimulus; negative regulation of tumor necrosis factor production; positive regulation of interleukin-12 production; positive regulation of type 2 immune response; negative regulation of interleukin-2 production; defense response to bacterium; positive regulation of peptidyl-tyrosine phosphorylation; positive regulation of nitric-oxide synthase biosynthetic process; innate immune response in mucosa; cellular response to organic cyclic compound; defense response to Gram-positive bacterium; positive regulation of MAP kinase activity; defense response; detection of bacterium; negative regulation of interferon-gamma production; negative regulation of interleukin-12 production; positive regulation of humoral immune response mediated by circulating immunoglobulin; positive regulation of innate immune response; positive regulation of protein ubiquitination; positive regulation of phosphatidylinositol 3-kinase activity; positive regulation of tumor necrosis factor production; positive regulation of phagocytosis; negative regulation of toll-like receptor 2 signaling pathway; positive regulation of cytokine production involved in inflammatory response; positive regulation of interleukin-1 beta production; positive regulation of interleukin-6 production; positive regulation of NIK/NF-kappaB signaling; positive regulation of interleukin-10 production; positive regulation of interleukin-8 production; positive regulation of B cell activation; positive regulation of dendritic cell cytokine production; positive regulation of monocyte chemotactic protein-1 production; positive regulation of stress-activated MAPK cascade; positive regulation of MAPK cascade; activation of immune response; nucleotide-binding oligomerization domain containing 2 signaling pathway; pattern recognition receptor signaling pathway; positive regulation of cytokine production involved in immune response; positive regulation of interleukin-17 production; negative regulation of macrophage apoptotic process; response to peptidoglycan; cellular response to peptidoglycan; cellular response to muramyl dipeptide; detection of biotic stimulus; detection of muramyl dipeptide; maintenance of gastrointestinal epithelium; negative regulation of interleukin-18 production; negative regulation of T cell mediated immunity; positive regulation of biosynthetic process of antibacterial peptides active against Gram-positive bacteria; positive regulation of dendritic cell antigen processing and presentation; positive regulation of prostaglandin-E synthase activity; positive regulation of prostaglandin-endoperoxide synthase activity; positive regulation of protein K63-linked ubiquitination; positive regulation of xenophagy; regulation of neutrophil chemotaxis; response to muramyl dipeptide; positive regulation of antibacterial peptide biosynthetic process
Cellular component: cytosol; cytoplasm; plasma membrane; cell surface; Golgi apparatus; cytoskeleton; basolateral plasma membrane; vesicle; anchored to plasma membrane; protein-containing complex; phagocytic vesicle
Molecular function: ATP binding; protein kinase binding; actin binding; enzyme binding; peptidoglycan binding; Hsp70 protein binding; Hsp90 protein binding; protein-containing complex binding; pattern recognition receptor activity; CARD domain binding; muramyl dipeptide binding; endodeoxyribonuclease activity, producing 5'-phosphomonoesters

References:
PMID 15489334, PMID 16203728, PMID 18511561, PMID 23019338, PMID 12835899, PMID 17187069, PMID 22607974